Text mining of the figure suggests these Homo sapiens genes: CBX2, PSMC4, PIK3CA, PIK3CD, MTOR, PIK3R6, EGFR, PC, CBX8, CBX7, UBC, FGFR3, IRS1, CCND1, EZH2, NDUFA13, S100A9, RNF26, PTEN

Caption: Details of CBX members regulate PI3K/AKT/mTOR, NF-κB signalling pathways in tumours and mechanism. (A) CBX2 could transcriptionally regulate PI3K/AKT signalling pathway activation in BC and GBM through classical PRC1-dependent pathway, playing a role in tumour promotion, other mechanisms might exist. In addition, it was found that CBX8 recognized H3K27me3 of downstream target genes in PC cells, but did not play a transcriptional inhibitory role, there were other ways to transcriptionally activate the expression of downstream target genes (the specific mechanism is still unclear) to regulate the activation of PI3K/AKT signalling pathway and play a role in tumour promotion. CBX3 has transcriptional activation in ccRCC/PCa (the specific mechanism is still unclear), which could increase the transcriptional activity of downstream target genes, regulate the activation of PI3K/AKT signalling pathway, and play a role in tumour promotion. In UBC, CBX7 could transcriptively silence the expression of downstream target genes in a classical PRC1-dependent manner, inhibit the activation of PI3K-AKT signalling pathway, play a role as a tumour-suppressive factor, and delay the malignant progression of tumours. (B) The transcriptional regulation mechanism of oncogenic factor CBX4 is involved in the regulation of NF-κB signalling pathway activation in NSCLC/OS cells. CBX6 could exert transcriptional activation independently of the classical PRC1-dependent pathway (the specific mechanism is not yet clear), upregulate the expression of downstream target genes, promote the activation of NF-κB signalling pathway in HCC, and play a role as a carcinogenic factor. Although CBX7 acts as a carcinogenic factor in GC, it could still play a transcriptional inhibitory role and promote the activation of NF-κB signalling pathway in GC, but the specific regulatory mechanism is unknown. CBX6 and CBX7 could inhibit the activation of NF-κB signalling pathway in BC/ccRCC cells by silencing the expression of downstream target genes through classical PRC1-dependent transcriptional pathway, thus acting as a tumour suppressor. CBX7 could transcribe and activate the expression of downstream target genes in PC cells independently of the classical PRC1-dependent pathway, and the NF-κB signalling pathway is activated to act as a tumour suppressor
Paper: Epigenetic regulatory protein chromobox family regulates multiple signalling pathways and mechanisms in cancer. Weiyu Su, et al. Clin Epigenetics. 2025;17(NA). PMC11907984, F4
Pathway figure: Details of CBX members regulate PI3K/AKT/mTOR, NFKB signalling pathways in tumours and mechanism
